CHUK: innate immunity interactions
Curated in InnateDB. Organism: Homo sapiens.

- AKT2 physically interacts with CHUK (physical interaction). coimmunoprecipitation, kidney cell line, PMID 12048203; enzymatic study, PMID 12048203
- ARRB1 physically interacts with CHUK (physical interaction). anti tag coimmunoprecipitation, epithelial cell, cervical cancer cell line, PMID 15173580
- ARRB2 physically interacts with CHUK (physical interaction). anti tag coimmunoprecipitation, epithelial cell, cervical cancer cell line, PMID 15173580
- BID interacts with CHUK (physical association). anti tag coimmunoprecipitation, epithelial cell, embryonic kidney cell line, PMID 21552281
- BIRC3 physically interacts with CHUK (physical interaction; BIRC3 dna). chromatin immunoprecipitation assays, epithelial cell, prostate cancer cell line, PMID 15494311; cross-linking study, PMID 15494311
- CASP8 physically interacts with CHUK (physical interaction). anti tag coimmunoprecipitation, kidney cell line, PMID 11002417
- CHUK interacts with CCND1 (physical association; CCND1 dna). chromatin immunoprecipitation assays, epithelial cell, breast adenocarcinoma cell line, PMID 15808510; cross-linking study, PMID 15808510
- CHUK interacts with CUEDC2 (physical association). coimmunoprecipitation, epithelial cell, cervical cancer cell line, PMID 18362886; affinity chromatography technology, PMID 18362886
- CHUK interacts with EBAG9 (physical association; EBAG9 dna). chromatin immunoprecipitation assays, epithelial cell, breast adenocarcinoma cell line, PMID 15808510; cross-linking study, PMID 15808510
- CHUK interacts with EIF2AK2 (physical association; EIF2AK2 dna). coimmunoprecipitation, epithelial cell, cervical cancer cell line, PMID 10723127; unspecified method, PMID 10648614
- CHUK interacts with IKBKAP (physical association). anti tag coimmunoprecipitation, PMID 9751059; affinity chromatography technology, PMID 10094049; affinity chromatography technology, PMID 9751059
- CHUK interacts with MIR15A (transcriptional regulation; MIR15A rna). enzymatic study, epithelial cell, cervical cancer cell line, PMID 20711193
- CHUK interacts with NCOA3 (physical association). anti bait coimmunoprecipitation, epithelial cell, cervical cancer cell line, PMID 11971985; affinity chromatography technology, PMID 11971985; affinity chromatography technology, PMID 16051665
- CHUK interacts with PPP1CA (physical association). coimmunoprecipitation, epithelial cell, embryonic kidney cell line, PMID 18949366; affinity chromatography technology, PMID 18949366
- CHUK interacts with TNF (physical association). pull down, epithelial cell, cervical cancer cell line, PMID 19287455; affinity chromatography technology, PMID 20005846
- CHUK physically interacts with AKT1 (physical interaction). coimmunoprecipitation, kidney cell line, PMID 10485710; enzymatic study, PMID 10485710
- CHUK physically interacts with FANCA (physical interaction). coimmunoprecipitation, epithelial cell, cervical cancer cell line, PMID 12210728; two hybrid, PMID 14499622
- CHUK physically interacts with IKBKG (physical interaction). affinity chromatography technology, PMID 11877453; gst pull down, PMID 10968790; pull down, PMID 20098747; pull down, PMID 11877453; unspecified method, PMID 16583354; pull down, PMID 10980203; pull down, PMID 17000764; pull down, PMID 16583354; pull down, PMID 15184390; enzymatic study, PMID 16497931; enzymatic study, PMID 22547678
- CHUK physically interacts with MAP3K11 (physical interaction). anti tag coimmunoprecipitation, kidney cell line, PMID 10713178; coimmunoprecipitation, T cell, T-lymphocyte cell line, PMID 10713178; enzymatic study, PMID 10713178
- CHUK physically interacts with TRIM27 (physical interaction). anti tag coimmunoprecipitation, kidney cell line, PMID 16393995; enzymatic study, PMID 16393995
- CREBBP physically interacts with CHUK (physical interaction). gst pull down, kidney cell line, PMID 14597638; two hybrid, PMID 14597638
- CSF2RA physically interacts with CHUK (physical interaction). coimmunoprecipitation, endothelial cell, umbilical vein endothelial cell line, PMID 12637324
- CTNNB1 physically interacts with CHUK (physical interaction). anti tag coimmunoprecipitation, fibroblast, kidney cell line, PMID 11527961; gst pull down, epithelial cell, colorectal adenocarcinoma cell line, PMID 11527961; pull down, PMID 11527961; enzymatic study, PMID 12589056
- Complex of 3 interactors (phosphorylation; CHUK as enzyme, NFKBIA as enzyme target). coimmunoprecipitation, T cell, T-lymphocyte cell line, PMID 12626540
- Complex of 3 interactors (phosphorylation; IKBKB as enzyme, NFKBIA as enzyme target, CHUK as enzyme). in-gel kinase assay, kidney cell line, PMID 16737960; in-gel kinase assay, B cell, B-lymphoma cell line, PMID 16023083
- Complex of 3 interactors (physical association). anti bait coimmunoprecipitation, fibroblast, embryonic kidney cell line, PMID 24323043
- Complex of 3 interactors (physical association). anti tag coimmunoprecipitation, embryonic kidney cell line, PMID 10094049
- Complex of 3 interactors (physical association). anti tag coimmunoprecipitation, fibroblast, embryonic kidney cell line, PMID 24323043
- Complex of 3 interactors (physical association). coimmunoprecipitation, T cell, T-lymphocyte cell line, PMID 15456791
- Complex of 3 interactors (physical association). coimmunoprecipitation, synovial cell, synovial tissue, PMID 18182252
- Complex of 3 interactors (physical association). pull down, fibroblast, embryonic kidney cell line, PMID 24323043; anti bait coimmunoprecipitation, fibroblast, embryonic kidney cell line, PMID 24323043
- Complex of 4 interactors (physical association). coimmunoprecipitation, epithelial cell, prostate adenocarcinoma cell, PMID 18519641
- Complex of 4 interactors (physical association; CCND1 dna). coimmunoprecipitation, epithelial cell, breast adenocarcinoma cell line, PMID 15808510
- Complex of 5 interactors (physical association). anti tag coimmunoprecipitation, epithelial cell, embryonic kidney cell line, PMID 21903422
- Complex of 6 interactors (physical association). affinity chromatography technology, epithelial cell, embryonic kidney cell line, PMID 18949366
- Complex of 7 interactors (physical association). anti tag coimmunoprecipitation, epithelial cell, embryonic kidney cell line, PMID 21903422
- DNAJA3 physically interacts with CHUK (physical interaction). gst pull down, kidney cell line, PMID 15601829
- ESR1 physically interacts with CHUK (physical interaction). coimmunoprecipitation, epithelial cell, breast adenocarcinoma cell line, PMID 15808510; unspecified method, PMID 15808510
- ETS1 physically interacts with CHUK (physical interaction). chromatin immunoprecipitation assays, B cell, acute lymphoblastic leukemia cell line, PMID 15469934; electrophoretic mobility supershift assay, B cell, acute lymphoblastic leukemia cell line, PMID 15469934
- FOXO3 physically interacts with CHUK (physical interaction). anti tag coimmunoprecipitation, kidney cell line, PMID 15084260; gst pull down, kidney cell line, PMID 15084260; pull down, PMID 15084260; coimmunoprecipitation, PMID 15084260
- GNB2L1 interacts with CHUK (physical association). anti bait coimmunoprecipitation, fibroblast, embryonic kidney cell line, PMID 24323043
- H3F3A physically interacts with CHUK (physical interaction). gst pull down, PMID 17643371
- H3f3b physically interacts with CHUK (physical interaction). anti tag coimmunoprecipitation, keratinocyte, skin, PMID 17643371
- HSP90AA1 physically interacts with CHUK (physical interaction). coimmunoprecipitation, epithelial cell, colorectal adenocarcinoma cell line, PMID 16840786
- HSPA1B physically interacts with CHUK (physical interaction). coimmunoprecipitation, epithelial cell, colorectal adenocarcinoma cell line, PMID 16840786
- HSPB1 interacts with CHUK (physical association). coimmunoprecipitation, epithelial cell, liver cancer cell, PMID 19331697; affinity chromatography technology, PMID 16840786
- HSPB1 physically interacts with CHUK (physical interaction). coimmunoprecipitation, epithelial cell, colorectal adenocarcinoma cell line, PMID 16840786
- HSPD1 physically interacts with CHUK (physical interaction). coimmunoprecipitation, epithelial cell, colorectal adenocarcinoma cell line, PMID 16840786
- IKBKB interacts with CHUK (physical association). anti tag coimmunoprecipitation, PMID 16319058; tandem affinity purification, PMID 14743216; anti bait coimmunoprecipitation, epithelial cell, cervical cancer cell line, PMID 11971985; affinity chromatography technology, PMID 9346485; affinity chromatography technology, PMID 10968790; affinity chromatography technology, PMID 9751060; affinity chromatography technology, PMID 21903422; affinity chromatography technology, PMID 20932476; affinity chromatography technology, PMID 9346241; affinity chromatography technology, PMID 10733566; affinity chromatography technology, PMID 17693255; affinity chromatography technology, PMID 12244103; affinity chromatography technology, PMID 21575199; affinity chromatography technology, PMID 12486103; affinity chromatography technology, PMID 16286467; anti tag coimmunoprecipitation, PMID 16129692; proximity ligation assay, PMID 25241761
- IKBKB interacts with CHUK (physical association). coimmunoprecipitation, epithelial cell, cervical cancer cell line, PMID 9891086; coimmunoprecipitation, liver cell line, PMID 12351658; anti tag coimmunoprecipitation, epithelial cell, ovary, PMID 9721103; pull down, PMID 10968790; enzymatic study, PMID 11585904; pull down, PMID 9346484; coimmunoprecipitation, PMID 15856023; enzymatic study, PMID 21784860; enzymatic study, PMID 9914500; coimmunoprecipitation, PMID 9346485
- IKBKB interacts with CHUK (physical association; IKBKB as enzyme). coimmunoprecipitation, epithelial cell, cervical cancer cell line, PMID 9891086; coimmunoprecipitation, liver cell line, PMID 12351658; anti tag coimmunoprecipitation, epithelial cell, ovary, PMID 9721103; pull down, PMID 10968790; enzymatic study, PMID 11585904; pull down, PMID 9346484; coimmunoprecipitation, PMID 15856023; enzymatic study, PMID 21784860; enzymatic study, PMID 9914500; coimmunoprecipitation, PMID 9346485
- IKBKG interacts with CHUK (physical association). anti bait coimmunoprecipitation, PMID 17363973; anti bait coimmunoprecipitation, PMID 16938294; anti tag coimmunoprecipitation, PMID 17568778; tandem affinity purification, PMID 14743216; anti tag coimmunoprecipitation, embryonic kidney cell line, PMID 14743216; affinity chromatography technology, PMID 9751060; affinity chromatography technology, PMID 18207244; affinity chromatography technology, PMID 19815509; affinity chromatography technology, PMID 21903422; affinity chromatography technology, PMID 21703539; affinity chromatography technology, PMID 18079694; affinity chromatography technology, PMID 11864612; anti bait coimmunoprecipitation, PMID 19666608; affinity chromatography technology, PMID 20368414; affinity chromatography technology, PMID 10733566; affinity chromatography technology, PMID 12138192; affinity chromatography technology, PMID 17728323; affinity chromatography technology, PMID 16611882; affinity chromatography technology, PMID 12612076; affinity chromatography technology, PMID 17244613; affinity chromatography technology, PMID 12459277; affinity chromatography technology, PMID 15749833; affinity chromatography technology, PMID 11485410; affinity chromatography technology, PMID 12244103; affinity chromatography technology, PMID 22605335; affinity chromatography technology, PMID 17977820; affinity chromatography technology, PMID 16497931; affinity chromatography technology, PMID 18949366; affinity chromatography technology, PMID 17363973; affinity chromatography technology, PMID 17568778; affinity chromatography technology, PMID 22990857; affinity chromatography technology, PMID 18266467; affinity chromatography technology, PMID 12486103; anti bait coimmunoprecipitation, PMID 20368414; protein array, PMID 20098747; coimmunoprecipitation, fibroblast, skin, PMID 24369075; anti tag coimmunoprecipitation, PMID 16126728; affinity chromatography technology, PMID 23986494; affinity chromatography technology, PMID 24469399; affinity chromatography technology, PMID 23131831
- IKBKG physically interacts with CHUK (physical interaction). coimmunoprecipitation, epithelial cell, cervical cancer cell line, PMID 17702576
- IL8 physically interacts with CHUK (physical interaction; IL8 dna). chromatin immunoprecipitation assays, epithelial cell, prostate cancer cell line, PMID 15494311; cross-linking study, PMID 15494311
- IRAK1 physically interacts with CHUK (physical interaction). coimmunoprecipitation, kidney cell line, PMID 18180283
- IRS1 physically interacts with CHUK (physical interaction). coimmunoprecipitation, epithelial cell, liver cancer cell, PMID 12351658
- Ikbkg physically interacts with CHUK (physical interaction). two hybrid, PMID 16684768
- LTBR interacts with CHUK (physical association). coimmunoprecipitation, epithelial cell, cervical cancer cell line, PMID 15743811
- MAP3K14 physically interacts with CHUK (physical interaction). anti tag coimmunoprecipitation, kidney cell line, PMID 11278268; anti tag coimmunoprecipitation, kidney cell line, PMID 10713178; coimmunoprecipitation, epithelial cell of lung, lung cancer cell line, PMID 15994789; enzymatic study, PMID 10094049; pull down, PMID 11278268; two hybrid, PMID 9244310; enzymatic study, PMID 15208311; enzymatic study, PMID 16286467; coimmunoprecipitation, PMID 9346485
- MAP3K8 physically interacts with CHUK (physical interaction). anti tag coimmunoprecipitation, kidney cell line, PMID 10072079; enzymatic study, PMID 10072079
- MAVS physically interacts with CHUK (physical interaction). anti tag coimmunoprecipitation, kidney cell line, PMID 18550535
- MIR16-1 interacts with CHUK (transcriptional regulation; MIR16-1 rna, CHUK rna). enzymatic study, epithelial cell, cervical cancer cell line, PMID 20711193
- MIR223 interacts with CHUK (transcriptional regulation; MIR223 rna, CHUK rna). enzymatic study, epithelial cell, cervical cancer cell line, PMID 20711193
- MLST8 interacts with CHUK (physical association). anti tag coimmunoprecipitation, epithelial cell, embryonic kidney cell line, PMID 18755269
- MTOR interacts with CHUK (physical association). coimmunoprecipitation, epithelial cell, prostate adenocarcinoma cell, PMID 18519641; coimmunoprecipitation, epithelial cell, cervical cancer cell line, PMID 18490760; affinity chromatography technology, PMID 18490760; affinity chromatography technology, PMID 18519641
- MYC physically interacts with CHUK (physical interaction; MYC dna). chromatin immunoprecipitation assays, epithelial cell, breast adenocarcinoma cell line, PMID 15808510; cross-linking study, PMID 15808510
- NCOA3 physically interacts with CHUK (physical interaction). coimmunoprecipitation, epithelial cell, breast adenocarcinoma cell line, PMID 15808510; pull down, PMID 11971985; enzymatic study, PMID 11971985; enzymatic study, PMID 15383283
- NFKB1 physically interacts with CHUK (physical interaction). anti tag coimmunoprecipitation, kidney cell line, PMID 10469655; enzymatic study, PMID 11976329
- NLRC5 interacts with CHUK (physical association). coimmunoprecipitation, epithelial cell, embryonic kidney cell line, PMID 20434986; affinity chromatography technology, PMID 20434986
- NLRP2 physically interacts with CHUK (physical interaction). anti tag coimmunoprecipitation, embryonic kidney cell line, PMID 15456791
- NLRX1 interacts with CHUK (physical association). anti tag coimmunoprecipitation, epithelial cell, embryonic kidney cell line, PMID 21703539
- NOTCH1 interacts with CHUK (physical association). coimmunoprecipitation, epithelial cell, cervical cancer cell line, PMID 18560356
- PPM1B physically interacts with CHUK (physical interaction). anti tag coimmunoprecipitation, kidney cell line, PMID 14585847; dephosphorylation reaction, epithelial cell, cervical cancer cell line, PMID 14585847
- PPM1B physically interacts with CHUK (physical interaction; PPM1B as enzyme, CHUK as enzyme target). anti tag coimmunoprecipitation, kidney cell line, PMID 14585847; dephosphorylation reaction, epithelial cell, cervical cancer cell line, PMID 14585847
- PRKCQ physically interacts with CHUK (physical interaction). coimmunoprecipitation, CD4-positive, alpha-beta T cell, T-lymphocyte, PMID 11120819; coimmunoprecipitation, PMID 15802604
- PRKRA physically interacts with CHUK (physical interaction). coimmunoprecipitation, fibroblast, fibroblast cell line, PMID 11313968
- PYCARD physically interacts with CHUK (physical interaction). coimmunoprecipitation, monocyte, peripheral blood, PMID 12486103
- PYDC1 physically interacts with CHUK (physical interaction). anti tag coimmunoprecipitation, embryonic kidney cell line, PMID 12656673
- Phosphorylation of Nfkbia by CHUK (phosphorylation reaction; CHUK as enzyme, Nfkbia as enzyme target). in-gel kinase assay, PMID 20200270
- Phosphorylation of Irf1 by CHUK (phosphorylation reaction; CHUK as enzyme, Irf1 as enzyme target). in-gel kinase assay, PMID 20200270
- Phosphorylation of CHUK by MAP3K1 (phosphorylation; CHUK as enzyme target, MAP3K1 as enzyme). in-gel kinase assay, epithelial cell, cervical cancer cell line, PMID 10713178
- Phosphorylation of CHUK by AKT1 (phosphorylation; CHUK as enzyme target, AKT1 as enzyme). protein kinase assay, kidney cell line, PMID 10485710
- Phosphorylation of CHUK by CHUK (phosphorylation reaction; CHUK as enzyme, CHUK as enzyme target). protein kinase assay, PMID 21399639
- Phosphorylation of CHUK by SRPK2 (phosphorylation reaction; SRPK2 as enzyme, CHUK as enzyme target). protein kinase assay, PMID 23602568
- Phosphorylation of CHUK by AKT2 (phosphorylation; CHUK as enzyme target, AKT2 as enzyme). in-gel kinase assay, epithelial cell, ovary cancer cell line, PMID 12048203
- Phosphorylation of CHUK by MAP3K14 (phosphorylation; CHUK as enzyme target, MAP3K14 as enzyme). in-gel kinase assay, kidney cell line, PMID 10072079; in-gel kinase assay, epithelial cell, cervical cancer cell line, PMID 10713178; protein kinase assay, PMID 16286467; protein kinase assay, PMID 9520446
- Phosphorylation of CHUK by MAP3K11 (phosphorylation; CHUK as enzyme target, MAP3K11 as enzyme). in-gel kinase assay, epithelial cell, cervical cancer cell line, PMID 10713178
- Phosphorylation of CHUK by SRPK1 (phosphorylation reaction; SRPK1 as enzyme, CHUK as enzyme target). protein kinase assay, PMID 23602568
- Phosphorylation of CTNNB1 by CHUK (phosphorylation; CHUK as enzyme, CTNNB1 as enzyme target). in-gel kinase assay, epithelial cell, cervical cancer cell line, PMID 11527961
- Phosphorylation of NFKB1 by CHUK (phosphorylation; CHUK as enzyme, NFKB1 as enzyme target). in-gel kinase assay, epithelial cell, cervical cancer cell line, PMID 10469655
- Phosphorylation of TBK1 by CHUK (phosphorylation reaction; CHUK as enzyme, TBK1 as enzyme target). in-gel kinase assay, PMID 21138416
- Phosphorylation of CHUK by TBK1 (phosphorylation reaction; TBK1 as enzyme, CHUK as enzyme target). in-gel kinase assay, PMID 21138416
- Phosphorylation of NFKBIA by CHUK (phosphorylation; CHUK as enzyme, NFKBIA as enzyme target). protein kinase assay, PMID 10733566; in-gel kinase assay, epithelial cell, cervical cancer cell line, PMID 11527961; in-gel kinase assay, epithelial cell, cervical cancer cell line, PMID 9891086; in-gel kinase assay, epithelial cell, cervical cancer cell line, PMID 10469655; in-gel kinase assay, endothelial cell, umbilical vein endothelial cell line, PMID 12637324; in-gel kinase assay, epithelial cell, cervical cancer cell line, PMID 10085062; in-gel kinase assay, epithelial cell, prostate adenocarcinoma cell, PMID 15856023; in-gel kinase assay, PMID 10527519; in-gel kinase assay, kidney cell line, PMID 10074115; in-gel kinase assay, epithelial cell, bronchial epithelial cell line, PMID 15922746; in-gel kinase assay, kidney cell line, PMID 11809792; protein kinase assay, PMID 23602409
- Phosphorylation of TRIM27 by CHUK (phosphorylation; CHUK as enzyme, TRIM27 as enzyme target). in-gel kinase assay, kidney cell line, PMID 16393995
- Phosphorylation of IKBKE by CHUK (phosphorylation reaction; CHUK as enzyme, IKBKE as enzyme target). protein kinase assay, PMID 21138416; in-gel kinase assay, PMID 21138416
- Phosphorylation of CHUK by IKBKE (phosphorylation reaction; IKBKE as enzyme, CHUK as enzyme target). protein kinase assay, PMID 21138416; in-gel kinase assay, PMID 21138416
- Phosphorylation of IRS1 by CHUK (phosphorylation; CHUK as enzyme, IRS1 as enzyme target). in-gel kinase assay, kidney cell line, PMID 12351658
- Phosphorylation of FOXO3 by CHUK (phosphorylation; CHUK as enzyme, FOXO3 as enzyme target). in-gel kinase assay, kidney cell line, PMID 15084260
- RELA interacts with CHUK (physical association). chromatin immunoprecipitation assays, T cell, T-lymphocyte cell line, PMID 12665576; chromatin immunoprecipitation assay, epithelial cell, intestinal epithelium, PMID 24129565
- SASH1 interacts with CHUK (physical association). coimmunoprecipitation, epithelial cell, embryonic kidney cell line, PMID 23776175; affinity chromatography technology, PMID 23776175
- Sfn physically interacts with CHUK (physical interaction; Sfn dna). chromatin immunoprecipitation assays, keratinocyte, skin, PMID 17643371
- TANK interacts with CHUK (physical association). anti bait coimmunoprecipitation, kidney cell line, PMID 12133833; affinity chromatography technology, PMID 12133833
- TNFAIP3 physically interacts with CHUK (physical interaction). anti tag coimmunoprecipitation, cervical cancer cell line, PMID 11594795
- TNFRSF1A interacts with CHUK (physical association). affinity chromatography technology, PMID 21724995; affinity chromatography technology, PMID 18949366; coimmunoprecipitation, monocyte, histiocytic lymphoma cell, PMID 23815148
- TNFRSF1A physically interacts with CHUK (physical interaction). coimmunoprecipitation, epithelial cell, cervical cancer cell line, PMID 10755617; coimmunoprecipitation, T cell, T-lymphocyte cell line, PMID 10795740; enzymatic study, PMID 21724995
- TRAF2 interacts with CHUK (physical association). coimmunoprecipitation, kidney cell line, PMID 19150425; anti tag coimmunoprecipitation, kidney cell line, PMID 19150425; fluorescent resonance energy transfer, embryonic fibroblast cell line, PMID 19150425; affinity chromatography technology, PMID 19150425; affinity chromatography technology, PMID 9244310; affinity chromatography technology, PMID 20449947; proximity ligation assay, PMID 25241761
- TRAF2 physically interacts with CHUK (physical interaction). coimmunoprecipitation, T cell, T-lymphocyte cell line, PMID 10795740; pull down, PMID 11359906; pull down, PMID 23007157
- TRIO physically interacts with CHUK (physical interaction). anti tag coimmunoprecipitation, kidney cell line, PMID 17292329
- TRPC4AP physically interacts with CHUK (physical interaction). anti tag coimmunoprecipitation, kidney cell line, PMID 14585990; gst pull down, fibroblast, kidney cell line, PMID 14585990
- VAV1 physically interacts with CHUK (physical interaction). coimmunoprecipitation, T cell, T-lymphocyte cell line, PMID 12626540